A human gene variant entry

Variations
- mutations; OmimVar: 107323

Networks
- Lysine degradation (nt06036)

Diseases
- Pyridoxine-dependent epilepsy (H01247)

Name of this variant: ALDH7A1 deficiency
KEGG variant 501v1, Homo sapiens
Type: Loss of function
Gene: ALDH7A1  aldehyde dehydrogenase 7 family member A1

References
- Mills PB et al. Mutations in antiquitin in individuals with pyridoxine-dependent seizures. Nat Med 12:307-9 (2006) PMID:16491085
